MNXR199847: reaction in the MetaNetX namespace

Reaction: a holo-[CloN1 prolyl-carrier protein] (MNXM1562797) + 1H-pyrrole-2-carbonyl-[CloN5 prolyl-carrier protein] (MNXM1563085) = a holo-[CloN5 prolyl-carrier protein] (MNXM1562798) + 1H-pyrrole-2-carbonyl-[CloN1 prolyl-carrier protein] (MNXM1563084)
Mass and charge balanced.
Compounds:
- a holo-[CloN1 prolyl-carrier protein] (MNXM1562797; metacycM:CloN1), C14H25N3O8PS*2, charge -1, SMILES [*]N[C@@H](COP(=O)([O-])OCC(C)(C)[C@@H](O)C(=O)NCCC(=O)NCCS)C([*])=O
- 1H-pyrrole-2-carbonyl-[CloN5 prolyl-carrier protein] (MNXM1563085; metacycM:Pyrrole-2-carbonyl-CloN5), C19H28N4O9PS*2, charge -1, SMILES [*]N[C@@H](COP(=O)([O-])OCC(C)(C)[C@@H](O)C(=O)NCCC(=O)NCCSC(=O)C1=CC=CN1)C([*])=O
- a holo-[CloN5 prolyl-carrier protein] (MNXM1562798; metacycM:CloN5), C14H25N3O8PS*2, charge -1, SMILES [*]N[C@@H](COP(=O)([O-])OCC(C)(C)[C@@H](O)C(=O)NCCC(=O)NCCS)C([*])=O
- 1H-pyrrole-2-carbonyl-[CloN1 prolyl-carrier protein] (MNXM1563084; metacycM:Pyrrole-2-carbonyl-CloN1), C19H28N4O9PS*2, charge -1, SMILES [*]N[C@@H](COP(=O)([O-])OCC(C)(C)[C@@H](O)C(=O)NCCC(=O)NCCSC(=O)C1=CC=CN1)C([*])=O

The same reaction in each source database:
- MetaCyc RXN-23159: 1H-pyrrole-2-carbonyl-[CloN5 prolyl-carrier protein] + a holo-[CloN1 prolyl-carrier protein] => 1H-pyrrole-2-carbonyl-[CloN1 prolyl-carrier protein] + a holo-[CloN5 prolyl-carrier protein]
